thiU to thiX operon
Bacillus subtilis 168, SubtiWiki

Genes in order:
1. thiU (BSU_13240): thiamine ECF transporter (binding protein)
2. thiV (BSU_13230): thiamine ECF transporter (membrane protein, thiamine-specific S protein)
3. thiW (BSU_13220): thiamine ECF transporter (ATP-binding protein)
4. thiX (BSU_13210): thiamine ECF transporter (membrane-spanning T protein)

Rna switch: Thi-box
